TreR regulon
Pseudoalteromonas atlantica T6c, RegPrecise 3

Biological process: Trehalose utilization
Effector: Trehalose
Regulator family: LacI
Regulator locus tag: Patl_1823
Regulog: TreR - Alteromonadales
Regulator type: Transcription factor
Regulation mode: repressor
Size: 4 genes in 3 operons
Method: comparative genomics reconstruction; positions are relative to the first gene's start codon

Regulated operons:
- treT-treF. Site: GAATGCAAACGATTGCATTT at -73 (score 6.2). Genes: treT (Patl_1824): Predicted trehalose permease, MFS family, FucP subfamily; treF (Patl_1825): Trehalase (EC 3.2.1.28).
- omp(Tre). Sites: AAATGCAAACGATTGCAAAA at -88 (score 6.4); AATTGCAATCGTTTGCATTT at -64 (score 6.4). Genes: omp(Tre) (Patl_1822): Trehalose-regulated TonB-dependent outer membrane receptor.
- treR. Sites: AAATGCAAACGATTGCAATT at -381 (score 6.4); TTTTGCAATCGTTTGCATTT at -357 (score 6.4). Genes: treR (Patl_1823): Transcriptional regulator of trehalose utilization, LacI family.
